APBB1: innate immunity interactions
Curated in InnateDB. Organism: Homo sapiens.

APBB1 interacts with APP (physical association). coimmunoprecipitation, brain, PMID 16049941; affinity chromatography technology, PMID 8855266; affinity chromatography technology, PMID 8887653; affinity chromatography technology, PMID 15044485; affinity chromatography technology, PMID 15331662; affinity chromatography technology, PMID 17368826; affinity chromatography technology, PMID 16223726; affinity chromatography technology, PMID 23663107